Possible Homo sapiens genes, matched automatically to the figure's text: PDK1, PTEN, RICTOR, MTOR

Caption: Schematic representation of the relevant signaling pathway potentially being involved in the pathogenesis of polycystic kidney disease (PKD) and/or chronic kidney disease (CKD). Several modulator molecules linked to the PI3K/AKT/mTOR/mTORC1 signaling pathway are demonstrated. Examples of compound metformin, as well as hypoxia and/or starvation, known to act on the AMPK/mTOR and/or mitophagy signaling, are also shown. Arrowhead indicates stimulation, whereas hammerhead shows inhibition. Note that several important activities, such as cytokine-induction and/or inflammatory reactions, have been omitted for clarity. Abbreviation: mTOR, mammalian/mechanistic target of rapamycin; PI3K, phosphoinositide-3 kinase; ROS, reactive oxygen species
Paper: Inspiring Tactics with the Improvement of Mitophagy and Redox Balance for the Development of Innovative Treatment against Polycystic Kidney Disease. Moeka Nakashima, et al. Biomolecules. 2024 Feb;14(2). PMC10886467, F1
Pathway figure: Relevant signaling pathway potentially being involved in the pathogenesis of polycystic kidney disease (PKD) and/or chronic kidney disease (CKD)
